L-gulonate 5-dehydrogenase
KEGG ortholog K08322
Symbol: rspB
EC: 1.1.1.380

Reactions catalysed:
  L-Gulonate + NAD+ <=> D-Fructuronate + NADH + H+ (R10848)

Pathways:
  Pentose and glucuronate interconversions (map00040)
  Metabolic pathways (map01100)

Functional classification:
  Enzymes > 1. Oxidoreductases > 1.1  Acting on the CH-OH group of donors > 1.1.1  With NAD+ or NADP+ as acceptor > 1.1.1.380  L-gulonate 5-dehydrogenase

Genes in model organisms:
  Escherichia coli K-12 MG1655: rspB

Cross-references:
  COG: COG1063

References:
  Wichelecki DJ et al. Investigating the physiological roles of low-efficiency D-mannonate and D-gluconate dehydratases in the enolase superfamily: pathways for the catabolism of L-gulonate and L-idonate. Biochemistry 53:5692-9 (2014) doi:10.1021/bi500837w
  Sakihama Y et al. YdfH identified as a repressor of rspA by the use of reduced genome Escherichia coli MGF-01. Biosci Biotechnol Biochem 76:1688-93 (2012) doi:10.1271/bbb.120273
